Blockade of Wnt/Beta-catenin signaling suppresses breast cancer metastasis by inhibiting CSC-like phenotype
Blockade of Wnt/β-catenin signaling suppresses breast cancer metastasis by inhibiting CSC-like phenotype. Gyu-Beom Jang, et al. Sci Rep. 2015;5:12465. PMC5378883, Figure 7

Wnt/β-catenin signaling regulates the self-renewal and migration of CSCs, thereby promoting tumor growth and metastasis/systemic dissemination in breast cancer.

Automatic matches of the figure's words to Homo sapiens gene names (unchecked): WNT3A, WNT10A, WNT5B, WNT4, WNT10B, WNT1, WNT2, WNT16, WNT9A, WNT9B, WNT8A, WNT5A, WNT6, WNT11, WNT2B, WNT7B, WNT8B, WNT3, WNT7A
